Notochord development enabled by pkd2l1 Drer
GO-CAM causal activity model. Organism: Danio rerio.

Activities:
1. activity of pkd2l1 [PMID 37016154]
   is causally upstream of or within notochord development [PMID 37016154]
Other statements:
- molecular_function
- notochord development
- pkd2l1

Gene products: pkd2l1